Automatic matches of the figure's words to Homo sapiens gene names (unchecked): IFNG, STAT1, SLC7A11, HMGB1

Caption: Relationship between ferroptosis and immunity. IFNγ released by T cells induces ferroptosis by activating the JAK-STAT pathway, which regulates the expression of SLC7A11. TGFβ released by macrophages promotes ferroptosis by activating SMAD proteins. Ferroptotic cells release damage-associated molecular patterns, such as high mobility group protein B1 (HMGB1), and 8-hydroxyguanosine (8-OHG), which affect the function of immune cells
Paper: Ferroptosis-mediated immune responses in osteoporosis. Wang Xiao, et al. J Orthop Translat. 2025 May;52(NA). PMC12017889, F3
Pathway figure: Relationship between ferroptosis and immunity
